Nitroaromatic-Ox-Compounds (cpd27672) in ModelSEED biochemistry

MetaCyc Nitroaromatic-Ox-Compounds

Consumed in:
- NADPH + Nitroaromatic-Ox-Compounds <=> NADP + Nitroaromatic-Red-Compounds (rxn20704, EC 1.-.-.-)
- NADH-P-OR-NOP + Nitroaromatic-Ox-Compounds <=> NAD-P-OR-NOP + Nitroaromatic-Red-Compounds (rxn40963, EC 1.7.1.-)